Text mining of the figure suggests these Homo sapiens genes: CTSD, APOA1, PTGIS, SIRT2, GSN, PON1, LARS2, APPL1, PPP1R3A, WFS1, MLYCD, TRIM72, ADIPOQ, FN1, CD36, CTNNB1, SERPIND1, SERPINC1, STAT1, XDH, SERPINF1, GBE1, CSPG4, COX6A2, SGCB

Caption: Cardioprotective effects of macitentan. (A) Pathway studio representations of proteins involved in myocardial infarction and endothelial cell apoptosis showing the changes in protein expression levels in the myocardium of the sunitinib group and the (vehicle and sunitinib+macitentan) groups. Red indicates significantly (p<0.05) upregulated proteins, blue significantly (p<0.05) down-regulated proteins. (B) Ingenuity representation of the changes in Pyruvate dehydrogenase complex expression in the myocardium of the sunitinib group in comparison to the (vehicle and sunitinib+macitentan) groups. Green shows significantly (p<0.05) downregulated proteins in the sunitinib group. (C) Table of the diabetes-related pathways most significantly perturbed by sunitinib in mouse myocardium and correction by macitentan. n=6 for each group. n.s: non-significant. Proteins described in Table .
Paper: Cardiac Metabolic Deregulation Induced by the Tyrosine Kinase Receptor Inhibitor Sunitinib is rescued by Endothelin Receptor Antagonism. Joevin Sourdon, et al. Theranostics. 2017;7(11):2757-2774. PMC5562214, F7
Pathway figure: Cardioprotective effects of macitentan
